A drug group

[Class]
- Anti-inflammatory
- DG01504  Nonsteroidal anti-inflammatory drug (NSAID)
- DG01906  Anti-inflammatory drug, acetic acid derivatives

This drug group is Lonazolac.
KEGG drug group DG00749

[Members]
- D07265  Lonazolac (INN)
- D08142  Lonazolac calcium salt

[Comment]
- ATC code: M01AB09
